EWSR1, FUS
Organism: Homo sapiens
Source: CancerGeneCensus, translocation partner

Members (3):
1. ATF1, DDIT3, FEV